Caption: Illustration of applied chemicals (bold) to affect the NO/sGC/cGMP signaling pathway; SNP, sodium nitroprusside; NO, nitric oxide; NOS, nitric oxide synthase; L-NAME, Nω-nitro-L-arginine methylester hydrochloride; L-Arg, L-arginine; O2-, superoxide; GTP, guanosine triphosphate; sGC, soluble guanylyl cyclase; ODQ, 1H-[1,2,4]oxadiazolo[4,3-a]quinoxalin-1-one; GMP, guanosine monophosphate; cGMP, cyclic guanosine monophosphate; 8-Br-cGMP, 8-bromoguanosine 3’,5’-cyclic monophosphate sodium salt; PKG, cGMP-dependent protein kinase; DT-2, DT-2 trifluoroacetate salt; PDE, phosphodiesterase; tempol, 4-hydroxy-TEMPO. (∗) – activation, (–) – inhibition.
Paper: Hypoxia/Reoxygenation of Rat Renal Arteries Impairs Vasorelaxation via Modulation of Endothelium-Independent sGC/cGMP/PKG Signaling. Diana Braun, et al. Front Physiol. 2018;9:480. PMC5943512, F1
Pathway figure: NO/sGC/cGMP signaling pathway
